Rosmarinic Acid
Danio rerio, Comparative Toxicogenomics Database, MeSH D000097123

Interactions in context:
- brusatol inhibits the reaction [Rosmarinic Acid inhibits the reaction [1-Methyl-4-phenyl-1,2,3,6-tetrahydropyridine results in decreased phosphorylation of AKT1 protein]] (PMID 32147576)
- Rosmarinic Acid inhibits the reaction [1-Methyl-4-phenyl-1,2,3,6-tetrahydropyridine results in decreased phosphorylation of AKT1 protein] (PMID 32147576)
- brusatol inhibits the reaction [Rosmarinic Acid inhibits the reaction [1-Methyl-4-phenyl-1,2,3,6-tetrahydropyridine results in decreased expression of GCLC protein]] (PMID 32147576)
- Rosmarinic Acid inhibits the reaction [1-Methyl-4-phenyl-1,2,3,6-tetrahydropyridine results in decreased expression of GCLC protein] (PMID 32147576)
- brusatol inhibits the reaction [Rosmarinic Acid inhibits the reaction [1-Methyl-4-phenyl-1,2,3,6-tetrahydropyridine results in decreased expression of GCLM protein]] (PMID 32147576)
- Rosmarinic Acid inhibits the reaction [1-Methyl-4-phenyl-1,2,3,6-tetrahydropyridine results in decreased expression of GCLM protein] (PMID 32147576)
- brusatol inhibits the reaction [Rosmarinic Acid inhibits the reaction [1-Methyl-4-phenyl-1,2,3,6-tetrahydropyridine results in decreased expression of HMOX1 protein]] (PMID 32147576)
- Rosmarinic Acid inhibits the reaction [1-Methyl-4-phenyl-1,2,3,6-tetrahydropyridine results in decreased expression of HMOX1 protein] (PMID 32147576)
- brusatol inhibits the reaction [Rosmarinic Acid inhibits the reaction [1-Methyl-4-phenyl-1,2,3,6-tetrahydropyridine results in decreased expression of NFE2L2A protein]] (PMID 32147576)
- Rosmarinic Acid inhibits the reaction [1-Methyl-4-phenyl-1,2,3,6-tetrahydropyridine results in decreased expression of NFE2L2A protein] (PMID 32147576)
- brusatol inhibits the reaction [Rosmarinic Acid promotes the reaction [1-Methyl-4-phenyl-1,2,3,6-tetrahydropyridine results in increased expression of PARK7 protein]] (PMID 32147576)
- Rosmarinic Acid promotes the reaction [1-Methyl-4-phenyl-1,2,3,6-tetrahydropyridine results in increased expression of PARK7 protein] (PMID 32147576)
- brusatol inhibits the reaction [Rosmarinic Acid promotes the reaction [1-Methyl-4-phenyl-1,2,3,6-tetrahydropyridine results in decreased expression of PTEN protein]] (PMID 32147576)
- Rosmarinic Acid promotes the reaction [1-Methyl-4-phenyl-1,2,3,6-tetrahydropyridine results in decreased expression of PTEN protein] (PMID 32147576)
- brusatol inhibits the reaction [Rosmarinic Acid inhibits the reaction [1-Methyl-4-phenyl-1,2,3,6-tetrahydropyridine results in decreased expression of TH protein]] (PMID 32147576)
- Rosmarinic Acid inhibits the reaction [1-Methyl-4-phenyl-1,2,3,6-tetrahydropyridine results in decreased expression of TH protein] (PMID 32147576)

Effects on cell and tissue processes:
- brusatol inhibits the reaction [Rosmarinic Acid inhibits the reaction [[1-Methyl-4-phenyl-1,2,3,6-tetrahydropyridine affects glutathione biosynthetic process] which results in decreased abundance of Glutathione]], in Embryo, Nonmammalian (PMID 32147576)
- Rosmarinic Acid inhibits the reaction [[1-Methyl-4-phenyl-1,2,3,6-tetrahydropyridine affects glutathione biosynthetic process] which results in decreased abundance of Glutathione], in Embryo, Nonmammalian (PMID 32147576)
- brusatol inhibits the reaction [Rosmarinic Acid inhibits the reaction [[1-Methyl-4-phenyl-1,2,3,6-tetrahydropyridine affects lipid catabolic process] which results in increased abundance of Malondialdehyde]], in Embryo, Nonmammalian (PMID 32147576)
- Rosmarinic Acid inhibits the reaction [[1-Methyl-4-phenyl-1,2,3,6-tetrahydropyridine affects lipid catabolic process] which results in increased abundance of Malondialdehyde], in Embryo, Nonmammalian (PMID 32147576)
- brusatol inhibits the reaction [Rosmarinic Acid inhibits the reaction [1-Methyl-4-phenyl-1,2,3,6-tetrahydropyridine results in decreased locomotion]], in Embryo, Nonmammalian (PMID 32147576)
- brusatol inhibits the reaction [Rosmarinic Acid inhibits the reaction [[1-Methyl-4-phenyl-1,2,3,6-tetrahydropyridine results in decreased locomotion] which results in decreased swimming]], in Embryo, Nonmammalian (PMID 32147576)
- Rosmarinic Acid inhibits the reaction [1-Methyl-4-phenyl-1,2,3,6-tetrahydropyridine results in decreased locomotion], in Embryo, Nonmammalian (PMID 32147576)
- Rosmarinic Acid inhibits the reaction [[1-Methyl-4-phenyl-1,2,3,6-tetrahydropyridine results in decreased locomotion] which results in decreased swimming], in Embryo, Nonmammalian (PMID 32147576)
- brusatol inhibits the reaction [Rosmarinic Acid inhibits the reaction [1-Methyl-4-phenyl-1,2,3,6-tetrahydropyridine affects neuron cellular homeostasis]], in Embryo, Nonmammalian, Brain, Dopaminergic Neurons (PMID 32147576)
- Rosmarinic Acid inhibits the reaction [1-Methyl-4-phenyl-1,2,3,6-tetrahydropyridine affects neuron cellular homeostasis], in Embryo, Nonmammalian, Brain, Dopaminergic Neurons (PMID 32147576)
- brusatol inhibits the reaction [Rosmarinic Acid inhibits the reaction [[1-Methyl-4-phenyl-1,2,3,6-tetrahydropyridine affects reactive oxygen species metabolic process] which results in increased abundance of Reactive Oxygen Species]], in Embryo, Nonmammalian, Intracellular Space (PMID 32147576)
- Rosmarinic Acid inhibits the reaction [[1-Methyl-4-phenyl-1,2,3,6-tetrahydropyridine affects reactive oxygen species metabolic process] which results in increased abundance of Reactive Oxygen Species], in Embryo, Nonmammalian, Intracellular Space (PMID 32147576)
- brusatol inhibits the reaction [Rosmarinic Acid inhibits the reaction [1-Methyl-4-phenyl-1,2,3,6-tetrahydropyridine results in decreased swimming]], in Embryo, Nonmammalian (PMID 32147576)
- Rosmarinic Acid inhibits the reaction [1-Methyl-4-phenyl-1,2,3,6-tetrahydropyridine results in decreased swimming], in Embryo, Nonmammalian (PMID 32147576)
